# S-(4-Methylthiobutylthiohydroximoyl)-L-cysteine
KEGG compound C17242

Properties
  Formula: C8H16N2O3S2
  Exact mass: 252.0602
  Mol weight: 252.36

Reactions
  4-Methylthiobutanaldoxime + L-Cysteine + [Reduced NADPH---hemoprotein reductase] + Oxygen <=> S-(4-Methylthiobutylthiohydroximoyl)-L-cysteine + [Oxidized NADPH---hemoprotein reductase] + 2 H2O (R08666, EC 1.14.14.43)
  S-(4-Methylthiobutylthiohydroximoyl)-L-cysteine + H2O <=> 4-Methylthiobutylthiohydroximate + Pyruvate + Ammonia (R08667, EC 4.4.1.-)

Pathways
  2-Oxocarboxylic acid metabolism (map01210)

Cross-references
  PubChem: 96023650
  ChEBI: 80983
  NIKKAJI: J2.806.207I
